# PKA

Organism: Homo sapiens
Source: iPTMnet

Substrates (phosphorylation sites) (99):
- ADRB2 (adrenoceptor beta 2): S345 (UniProt); S346 (UniProt); PMID 11146000
- PDE3A (phosphodiesterase 3A): S428 (UniProt); S438 (UniProt); PMID 25961942
- CDKN1A (cyclin dependent kinase inhibitor 1A): T145 (UniProt); PMID 10753973
- NFE2L1 (NFE2 like bZIP transcription factor 1): S599 (UniProt); PMID 15308669
- PRKAR2A (protein kinase cAMP-dependent type II regulatory subunit alpha): S99 (UniProt); PMID 17081983
- UHRF1 (ubiquitin like with PHD and ring finger domains 1): S298 (UniProt); PMID 15178447
- NDUFS4 (NADH:ubiquinone oxidoreductase subunit S4): S173 (UniProt); PMID 20433953
- ABCA1 (ATP binding cassette subfamily A member 1): S1042 (UniProt); S2054 (UniProt); PMID 12196520
- BCAM (basal cell adhesion molecule (Lutheran blood group)): S621 (UniProt); PMID 15975931
- PDE8A (phosphodiesterase 8A): S359 (UniProt); PMID 22673573
- PHF2 (PHD finger protein 2): S1056 (UniProt); PMID 21532585
- PPP1R12A (protein phosphatase 1 regulatory subunit 12A): S692 (UniProt); S695 (UniProt); PMID 15194681
- GPKOW (G-patch domain and KOW motifs): S27 (UniProt); T316 (UniProt); PMID 21880142
- RPTOR (regulatory associated protein of MTOR complex 1): S791 (UniProt); PMID 31112131
- DACT1 (dishevelled binding antagonist of beta catenin 1): S237 (UniProt); S827 (UniProt); PMID 21262972
- KDELR1 (KDEL endoplasmic reticulum protein retention receptor 1): S209 (UniProt); PMID 14517323
- KCNK2 (potassium two pore domain channel subfamily K member 2): S348 (UniProt); PMID 11319556
- KCNQ2 (potassium voltage-gated channel subfamily Q member 2): S52 (UniProt); PMID 9872318
- AURKA (aurora kinase A): S342 (UniProt); PMID 16246726
- PNPLA2 (patatin like domain 2, triacylglycerol lipase): S404 (UniProt); PMID 22733971
- GRK7 (G protein-coupled receptor kinase 7): S36 (UniProt); PMID 18803695
- OFD1 (OFD1 centriole and centriolar satellite protein): S735 (UniProt); PMID 33934390
- SMN1 (survival of motor neuron 1, telomeric): S187 (UniProt); S4 (UniProt); S5 (UniProt); S8 (UniProt); T85 (UniProt); PMID 21609790, 21406692, 18691976
- HSD17B1 (hydroxysteroid 17-beta dehydrogenase 1): S135 (UniProt); PMID 8994190
- LAMTOR4 (late endosomal/lysosomal adaptor, MAPK and MTOR activator 4): S67 (UniProt); PMID 31314152
- APOBEC3G (apolipoprotein B mRNA editing enzyme catalytic subunit 3G): T218 (UniProt); T32 (UniProt); PMID 21659520, 18836454
- ACLY (ATP citrate lyase): S455 (UniProt); PMID 18669648
- PLN (phospholamban): S16 (UniProt); PMID 15598648
- DNM1L (dynamin 1L): S637 (UniProt); PMID 17553808
- MAPT (microtubule associated protein tau): S531 (UniProt); PMID 15546861
- RAP1B (RAP1B, member of RAS oncogene family): S179 (UniProt); PMID 8463283
- CAD (carbamoyl-phosphate synthetase 2, aspartate transcarbamylase, and dihydroorotase): S1406 (UniProt); S1859 (UniProt); PMID 17485345, 16964243
- STK11 (serine/threonine kinase 11): S428 (UniProt); PMID 18854309
- BRSK2 (BR serine/threonine kinase 2): T260 (UniProt); PMID 16870137
- PPP1R1A (protein phosphatase 1 regulatory inhibitor subunit 1A): T35 (UniProt); PMID 11564868
- TLE6 (TLE family member 6, subcortical maternal complex member): S510 (UniProt); PMID 26537248
- SI (sucrase-isomaltase): S7 (UniProt); PMID 8521865
- MAPKAPK5 (MAPK activated protein kinase 5): T182 (UniProt); PMID 19690332
- TPPP (tubulin polymerization promoting protein): T92 (UniProt); PMID 17693641
- GP1BB (glycoprotein Ib platelet subunit beta): S191 (UniProt); PMID 18088087
- APPL1 (adaptor protein, phosphotyrosine interacting with PH domain and leucine zipper 1): S410 (UniProt); PMID 17765681
- STOM (stomatin): S10 (UniProt); PMID 23186163
- EMD (emerin): S49 (UniProt); PMID 16972941
- YWHAZ (tyrosine 3-monooxygenase/tryptophan 5-monooxygenase activation protein zeta): S58 (UniProt); PMID 11956222
- ASIC1 (acid sensing ion channel subunit 1): S479 (UniProt); PMID 12578970
- AICDA (activation induced cytidine deaminase): S38 (UniProt); T27 (UniProt); PMID 16387847
- HSPB6 (heat shock protein family B (small) member 6): S16 (UniProt); PMID 21334344
- ALOX5 (arachidonate 5-lipoxygenase): S524 (UniProt); PMID 15280375
- TNNI3 (troponin I3, cardiac type): S23 (UniProt); S24 (UniProt); PMID 15514163
- PTPN5 (protein tyrosine phosphatase non-receptor type 5): S245 (UniProt); PMID 21777200
- CSK (C-terminal Src kinase): S364 (UniProt); PMID 11181701
- EPHA2 (EPH receptor A2): S897 (UniProt); PMID 19573808
- STK24 (serine/threonine kinase 24): T18 (UniProt); PMID 10644707
- KCNA1 (potassium voltage-gated channel subfamily A member 1): S446 (UniProt); PMID 23774215
- CRHR1 (corticotropin releasing hormone receptor 1): S330 (UniProt); PMID 14657255
- KCNJ13 (potassium inwardly rectifying channel subfamily J member 13): S287 (UniProt); PMID 18976636
- ATP2B1 (ATPase plasma membrane Ca2+ transporting 1): S1178 (UniProt); PMID 18669648
- CDK9 (cyclin dependent kinase 9): S347 (UniProt); PMID 10958691
- FXYD1 (FXYD domain containing ion transport regulator 1): S88 (UniProt); PMID 21868384
- SLC8B1 (solute carrier family 8 member B1): S258 (UniProt); PMID 26440884
- SGK1 (serum/glucocorticoid regulated kinase 1): T369 (UniProt); PMID 11096081
- SERPINF1 (serpin family F member 1): S227 (UniProt); PMID 15374885
- RAF1 (Raf-1 proto-oncogene, serine/threonine kinase): S259 (UniProt); S43 (UniProt); T269 (UniProt); PMID 10576742, 8349614, 7477354
- CFTR (CF transmembrane conductance regulator): S660 (UniProt); S670 (UniProt); S700 (UniProt); S712 (UniProt); S737 (UniProt); S753 (UniProt); S768 (UniProt); S795 (UniProt); S813 (UniProt); PMID 1377674, 25330774, 22119790
- SIK1 (salt inducible kinase 1): S575 (UniProt); T473 (UniProt); PMID 29211348
- EPB42 (erythrocyte membrane protein band 4.2): S248 (UniProt); PMID 8499466
- NEDD4L (NEDD4 like E3 ubiquitin protein ligase): S448 (UniProt); PMID 15328345
- GLI3 (GLI family zinc finger 3): S1006 (UniProt); S849 (UniProt); S865 (UniProt); S877 (UniProt); S907 (UniProt); S980 (UniProt); PMID 10693759
- SNAI1 (snail family transcriptional repressor 1): S11 (UniProt); PMID 19923321
- HSF1 (heat shock transcription factor 1): S320 (UniProt); PMID 21085490
- MEF2D (myocyte enhancer factor 2D): S121 (UniProt); PMID 10617605
- DMTN (dematin actin binding protein): S403 (UniProt); PMID 16472756
- NOXA1 (NADPH oxidase activator 1): S172 (UniProt); S461 (UniProt); PMID 17913709
- MAP1LC3A (microtubule associated protein 1 light chain 3 alpha): S12 (UniProt); PMID 20713600
- STAR (steroidogenic acute regulatory protein): S195 (UniProt); S57 (UniProt); PMID 10548884
- VASP (vasodilator stimulated phosphoprotein): S157 (UniProt); S239 (UniProt); T278 (UniProt); PMID 16197368, 18559661, 17082196
- CACNA1C (calcium voltage-gated channel subunit alpha1 C): S1981 (UniProt); PMID 28119464
- TFAP2A (transcription factor AP-2 alpha): S239 (UniProt); PMID 10037142
- TFAM (transcription factor A, mitochondrial): S160 (UniProt); S55 (UniProt); S56 (UniProt); S61 (UniProt); PMID 23201127
- KCNQ1 (potassium voltage-gated channel subfamily Q member 1): S27 (UniProt); PMID 11799244
- PJA2 (praja ring finger ubiquitin ligase 2): S342 (UniProt); T389 (UniProt); PMID 21423175
- RYR2 (ryanodine receptor 2): S2808 (UniProt); PMID 10830164
- VIM (vimentin): S39 (UniProt); S7 (UniProt); PMID 14762106
- KLHL3 (kelch like family member 3): S433 (UniProt); PMID 25313067
- VTN (vitronectin): S397 (UniProt); PMID 1696913
- NFATC1 (nuclear factor of activated T cells 1): S245 (UniProt); S269 (UniProt); S294 (UniProt); PMID 12351631
- ADD2 (adducin 2): S713 (UniProt); T55 (UniProt); PMID 8810272
- ENSA (endosulfine alpha): S109 (UniProt); PMID 18973346
- STMN1 (stathmin 1): S63 (UniProt); PMID 17081983
- RARA (retinoic acid receptor alpha): S219 (UniProt); S369 (UniProt); PMID 20215566
- ADD1 (adducin 1): S408 (UniProt); S436 (UniProt); S481 (UniProt); S59 (UniProt); S726 (UniProt); PMID 8810272, 18669648, 24275569
- PSEN1 (presenilin 1): S310 (UniProt); PMID 14576165
- SLC4A4 (solute carrier family 4 member 4): S1026 (UniProt); T49 (UniProt); PMID 11744745, 12730338
- GYS1 (glycogen synthase 1): S8 (UniProt); PMID 35690592
- PAH (phenylalanine hydroxylase): S16 (UniProt); PMID 12185072
- GRK1 (G protein-coupled receptor kinase 1): S21 (UniProt); PMID 15946941
- TH (tyrosine hydroxylase): S71 (UniProt); PMID 1680128
- GNA13 (G protein subunit alpha 13): T203 (UniProt); PMID 12399457
- AQP2 (aquaporin 2): S256 (UniProt); PMID 12194985
